Mazumdar2008 - Genome-scale metabolic network of Porphyromonas gingivalis (iVM679) (BioModels MODEL1507180038): Reactions with no subsystem (part 3 of 3)
Organism: Porphyromonas gingivalis
524 reactions.

- cmpkdo + lipidA_PG2 -> cmp + h + kdolipid4_PG2 in the cytoplasm. moat_PG2, no gene assigned.
- atp + gly + trnagly -> amp + glytrna + ppi in the cytoplasm. Glycyl-tRNA synthetase (EC 6.1.1.14), no gene assigned.
- 10fthf + h2o -> for + h + thf in the cytoplasm. formyltetrahydrofolate deformylase (EC 3.5.1.10), no gene assigned.
- glu5sa <-> 1pyr5c + h2o + h in the cytoplasm. L-glutamate 5-semialdehyde dehydratase, reversible, no gene assigned.
- 1pyr5c + 2 h + nadph -> nadp + pro-L in the cytoplasm. pyrroline-5-carboxylate reductase (EC 1.5.1.2), no gene assigned.
- atp + pro-L + trnapro -> amp + ppi + protrna in the cytoplasm. Prolyl-tRNA synthetase (EC 6.1.1.15), no gene assigned.
- 1pyr5c + 2 h2o + nad -> glu-L + h + nadh in the cytoplasm. 1-pyrroline-5-carboxylate dehydrogenase (EC 1.2.1.88, 1.5.1.12), no gene assigned.
- 3hbcoa-R <-> b2coa + h2o in the cytoplasm. (3R)-3-Hydroxybutanoyl-CoA hydro-lyase, no gene assigned.
- h2o + ppi -> h + 2 pi in the cytoplasm. inorganic diphosphatase (EC 3.6.1.1), no gene assigned.
- atp + gdp <-> adp + gtp in the cytoplasm. nucleoside-diphosphate kinase (ATP:GDP) (EC 2.7.4.6), no gene assigned.
- ad + h2o -> ac + nh4 in the cytoplasm. amidase (EC 3.5.1.4), no gene assigned.
- h2o + pser-D -> pi + ser-D in the cytoplasm. phosphoserine phosphatase (D-serine) (EC 3.1.3.3), no gene assigned.
- atp + udp <-> adp + utp in the cytoplasm. nucleoside-diphosphate kinase (ATP:UDP) (EC 2.7.4.6), no gene assigned.
- g1p + h + utp <-> ppi + udpg in the cytoplasm. UTP-glucose-1-phosphate uridylyltransferase, no gene assigned.
- udpg <-> udpgal in the cytoplasm. UDPglucose 4-epimerase (EC 5.1.3.2), no gene assigned.
- h2o + 2 nad + udpg -> 3 h + 2 nadh + udpglcur in the cytoplasm. UDPglucose 6-dehydrogenase (EC 1.1.1.22), no gene assigned.
- gal1p + h + utp -> ppi + udpgal in the cytoplasm. galactose-1-phosphate uridylyltransferase (irreversible), no gene assigned.
- atp + nh4 + utp -> adp + ctp + 2 h + pi in the cytoplasm. CTP synthase (NH3) (EC 6.3.4.2), no gene assigned.
- atp + cdp <-> adp + ctp in the cytoplasm. nucleoside-diphosphate kinase (ATP:CDP) (EC 2.7.4.6), no gene assigned.
- ctp + kdo -> cmpkdo + ppi in the cytoplasm. 3-deoxy-manno-octulosonate cytidylyltransferase, no gene assigned.
- ctp + trdrd -> dctp + h2o + trdox in the cytoplasm. ribonucleoside-triphosphate reductase (CTP) (EC 1.17.4.2), no gene assigned.
- atp + dcdp <-> adp + dctp in the cytoplasm. nucleoside-diphosphate kinase (ATP:dCDP) (EC 2.7.4.6), no gene assigned.
- h + nadph + trdox -> nadp + trdrd in the cytoplasm. thioredoxin reductase (NADPH) (EC 1.6.4.5, 1.8.1.9), no gene assigned.
- cdp + trdrd -> dcdp + h2o + trdox in the cytoplasm. ribonucleoside-diphosphate reductase (CDP) (EC 1.17.4.1), no gene assigned.
- h2o + met-L + trdox <-> metsox-S-S-L + trdrd in the cytoplasm. L-methionine:thioredoxin-disulfide S-oxidoreductase, no gene assigned.
- gdp + trdrd -> dgdp + h2o + trdox in the cytoplasm. ribonucleoside-diphosphate reductase (GDP) (EC 1.17.4.1), no gene assigned.
- atp + dgdp <-> adp + dgtp in the cytoplasm. nucleoside-diphosphate kinase (ATP:dGDP) (EC 2.7.4.6), no gene assigned.
- dgtp + h2o -> dgsn + pppi in the cytoplasm. Nucleoside triphosphate tripolyhydrolase (EC 3.1.5.1), no gene assigned.
- atp + dgmp <-> adp + dgdp in the cytoplasm. deoxyguanylate kinase (dGMP:ATP) (EC 2.7.4.12, 2.7.4.13, 2.7.4.8), no gene assigned.
- trdrd + udp -> dudp + h2o + trdox in the cytoplasm. ribonucleoside-diphosphate reductase (UDP) (EC 1.17.4.1), no gene assigned.
- atp + dump <-> adp + dudp in the cytoplasm. uridylate kinase (dUMP) (EC 2.7.4.13, 2.7.4.4, 2.7.4.9), no gene assigned.
- atp + dudp <-> adp + dutp in the cytoplasm. nucleoside-diphosphate kinase (ATP:dUDP) (EC 2.7.4.6), no gene assigned.
- dutp + h2o -> dump + h + ppi in the cytoplasm. dUTP diphosphatase (EC 3.6.1.-, 3.6.1.23, 3.6.1.9), no gene assigned.
- dump + h2o -> duri + pi in the cytoplasm. 5'-nucleotidase (dUMP) (EC 3.1.3.5, 3.1.3.89), no gene assigned.
- atp + duri -> adp + dump + h in the cytoplasm. deoxyuridine kinase (ATP:Deoxyuridine) (EC 2.7.1.145, 2.7.1.21), no gene assigned.
- dcmp + h2o + h <-> dump + nh4 in the cytoplasm. dCMP deaminase (EC 3.5.4.12), no gene assigned.
- adp + trdrd -> dadp + h2o + trdox in the cytoplasm. ribonucleoside-diphosphate reductase (ADP) (EC 1.17.4.1), no gene assigned.
- atp + damp <-> adp + dadp in the cytoplasm. deoxyadenylate kinase (EC 2.7.4.11, 2.7.4.13, 2.7.4.3), no gene assigned.
- atp + dadp <-> adp + datp in the cytoplasm. nucleoside-diphosphate kinase (ATP:dADP) (EC 2.7.4.6), no gene assigned.
- no3 + trdrd -> h2o + no2 + trdox in the cytoplasm. nitrate reductase (NADPH,TRDRD), no gene assigned.
- 6 ficytc + 2 h2o + nh3 <-> 6 focytc + 7 h + no2 in the cytoplasm. ammonia:ferricytochrome-c oxidoreductase, no gene assigned.
- gtp + trdrd -> dgtp + h2o + trdox in the cytoplasm. ribonucleoside-triphosphate reductase (GTP) (EC 1.17.4.2), no gene assigned.
- atp + trdrd -> datp + h2o + trdox in the cytoplasm. ribonucleoside-triphosphate reductase (ATP) (EC 1.17.4.2), no gene assigned.
- trdrd + utp -> dutp + h2o + trdox in the cytoplasm. ribonucleoside-triphosphate reductase (UTP) (EC 1.17.4.2), no gene assigned.
- gam1p + h + utp -> ppi + ugam in the cytoplasm. UDP-glucosamine diphosphorylase, no gene assigned.
- atp + cmp <-> adp + cdp in the cytoplasm. cytidylate kinase (CMP) (EC 2.7.4.14, 2.7.4.25), no gene assigned.
- h2o + sl26da -> 26dap-LL + succ in the cytoplasm. succinyl-diaminopimelate desuccinylase (EC 3.5.1.18), no gene assigned.
- 26dap-LL <-> 26dap-M in the cytoplasm. diaminopimelate epimerase (EC 5.1.1.7), no gene assigned.
- 26dap-M + h -> co2 + lys-L in the cytoplasm. diaminopimelate decarboxylase (EC 4.1.1.20), no gene assigned.
- atp + lys-L + trnalys -> amp + lystrna + ppi in the cytoplasm. Lysyl-tRNA synthetase (EC 6.1.1.6), no gene assigned.
- lys-L <-> 36dahx in the cytoplasm. L-Lysine 2,3-aminomutase, no gene assigned.
- 36dahx <-> 35dahx in the cytoplasm. (3S)-3,6-Diaminohexanoate 5,6-aminomutase, no gene assigned.
- 26dap-M + h2o + nadp <-> h + l2a6p + nadph + nh3 in the cytoplasm. meso-2,6-diaminoheptanedioate:NADP+ oxidoreductase (deaminating), no gene assigned.
- h2o + kdo8p -> kdo + pi in the cytoplasm. 3-deoxy-manno-octulosonate-8-phosphatase (EC 3.1.3.45), no gene assigned.
- atp + coa + pime -> amp + pmcoa + ppi in the cytoplasm. 6-carboxyhexanoate-CoA ligase (EC 6.2.1.14), no gene assigned.
- amp + atp <-> 2 adp in the cytoplasm. adenylate kinase (EC 2.7.4.3), no gene assigned.
- man1p <-> man6p in the cytoplasm. phosphomannomutase (EC 5.4.2.8), no gene assigned.
- gtp + 3 h2o -> 25dhpp + for + 2 h + ppi in the cytoplasm. GTP cyclohydrolase II, no gene assigned.
- 25dhpp + h2o + h -> 5apru + nh4 in the cytoplasm. diaminohydroxyphosphoribosylaminopyrimidine deaminase, no gene assigned.
- 5apru + h + nadph -> 5aprbu + nadp in the cytoplasm. 5-amino-6-(5-phosphoribosylamino)uracil reductase (EC 1.1.1.193), no gene assigned.
- 5aprbu + h2o -> 4r5au + pi in the cytoplasm. pyrimidine phosphatase (EC 3.1.3.-, 3.1.3.104), no gene assigned.
- 2 h2o2 -> 2 h2o + o2 in the cytoplasm. catalase (EC 1.11.1.21, 1.11.1.6), no gene assigned.
- 2 h + 2 o2s -> h2o2 + o2 in the cytoplasm. superoxide dismutase (EC 1.15.1.1), no gene assigned.
- atp + nad -> adp + h + nadp in the cytoplasm. NAD kinase (EC 2.7.1.23), no gene assigned.
- gtp + h2o -> ahdt + for + h in the cytoplasm. GTP cyclohydrolase I (EC 3.5.4.16), no gene assigned.
- ahdt + h2o -> dhpmp + h + ppi in the cytoplasm. Dihydroneopterin triphosphate pyrophosphatase (EC 3.6.1.67), no gene assigned.
- dhpmp + h2o -> dhnpt + pi in the cytoplasm. Dihydroneopterin monophosphate dephosphorylase (EC 3.6.1, 3.6.1.-), no gene assigned.
- dhnpt -> 2ahhmp + gcald + h in the cytoplasm. dihydroneopterin aldolase, no gene assigned.
- 2ahhmp + atp -> 2ahhmd + amp + h in the cytoplasm. 2-amino-4-hydroxy-6-hydroxymethyldihydropteridine diphosphokinase, no gene assigned.
- gcald + h2o + nad <-> glyclt + 2 h + nadh in the cytoplasm. Glycolaldehyde dehydrogenase, no gene assigned.
- glyclt + o2 -> glx + h2o2 in the cytoplasm. Glycolate oxidase (EC 1.1.3.15), no gene assigned.
- glx + h + nadph -> glyclt + nadp in the cytoplasm. Glycolate dehydrogenase (NADP) (EC 1.1.1.79), no gene assigned.
- glyclt + nad <-> glx + h + nadh in the cytoplasm. Glycolate:NAD+ oxidoreductase, no gene assigned.
- ahdt + 3 h2o -> dhnpt + 2 h + 3 pi in the cytoplasm. alkaline phosphatase (Dihydroneopterin) (EC 3.1.3.1), no gene assigned.
- ahdt <-> 6pthp + tpp in the cytoplasm. 2-Amino-4-hydroxy-6-(erythro-1,2,3-trihydroxypropyl), no gene assigned.
- gdp + h + man1p <-> gdpmann + pi in the cytoplasm. mannose-1-phosphate guanylyltransferase (GDP) reversible, no gene assigned.
- gdpmann -> gdpddman + h2o in the cytoplasm. GDP-D-mannose dehydratase (EC 4.2.1.47), no gene assigned.
- gdpddman + h + nadph -> gdpfuc + nadp in the cytoplasm. GDP-L-fucose synthase (EC 1.1.1.271), no gene assigned.
- h2o + 2 h + urea -> co2 + 2 nh4 in the cytoplasm. urease (EC 3.5.1.5), no gene assigned.
- coa + h2o -> 2 h + pan4p + pap in the cytoplasm. Acyl Carrier Protein Synthase (EC 3, 3.6.1.-), no gene assigned.
- h2o + pap -> amp + pi in the cytoplasm. 3',5'-bisphosphate nucleotidase (EC 3.1.3.7, 3.1.3.97), no gene assigned.
- 2pg <-> 3pg in the cytoplasm. phosphoglycerate mutase (EC 5.4.2.1, 5.4.2.11, 5.4.2.12), no gene assigned.
- 3pg + nad -> 3php + h + nadh in the cytoplasm. phosphoglycerate dehydrogenase (EC 1.1.1.95), no gene assigned.
- acmama + h2o -> acmam + ala-L in the cytoplasm. N-acetylmuramoyl-L-alanine amidase (EC 3.5.1.28), no gene assigned.
- 5mta + h2o -> 5mtr + ade in the cytoplasm. methylthioadenosine nucleosidase (EC 3.2.2.16, 3.2.2.9), no gene assigned.
- h + orot5p -> co2 + ump in the cytoplasm. orotidine-5'-phosphate decarboxylase (EC 4.1.1.23), no gene assigned.
- co2 + h2o <-> h + hco3 in the cytoplasm. HCO3 equilibration reaction (EC 4.2.1.1), no gene assigned.
- hom-L + nadp <-> aspsa + h + nadph in the cytoplasm. homoserine dehydrogenase (NADPH) (EC 1.1.1.3), no gene assigned.
- aspsa + nadp + pi <-> 4pasp + h + nadph in the cytoplasm. aspartate-semialdehyde dehydrogenase (EC 1.2.1.11), no gene assigned.
- 2mahmp + 4mpetz + h -> ppi + thmmp in the cytoplasm. thiamine-phosphate diphosphorylase (EC 2.5.1.3), no gene assigned.
- atp + hom-L -> adp + h + phom in the cytoplasm. homoserine kinase (EC 2.7.1.39), no gene assigned.
- hmbil -> h2o + uppg3 in the cytoplasm. uroporphyrinogen-III synthase (EC 4.2.1.75), no gene assigned.
- 4 h + uppg3 -> 4 co2 + cpppg3 in the cytoplasm. uroporphyrinogen decarboxylase (uroporphyrinogen III) (EC 4.1.1.37), no gene assigned.
- cpppg3 + 2 h + o2 -> 2 co2 + 2 h2o + pppg9 in the cytoplasm. coproporphyrinogen oxidase (O2 required) (EC 1.3.3.3), no gene assigned.
- 1.5 o2 + pppg9 -> 3 h2o + ppp9 in the cytoplasm. protoporphyrinogen oxidase (aerobic) (EC 1.3.3.4), no gene assigned.
- fe2 + ppp9 -> 2 h + pheme in the cytoplasm. Ferrochelatase (EC 4.99.1.1), no gene assigned.
- 2 amet + cpppg3 <-> 2 co2 + 2 dad-5 + 2 met-L + pppg9 in the cytoplasm. coproporphyrinogen-III:S-adenosyl-L-methionine, no gene assigned.
- atp + h2o + met-L -> amet + pi + ppi in the cytoplasm. methionine adenosyltransferase (EC 2.5.1.6), no gene assigned.
- atp + met-L + trnamet -> amp + mettrna + ppi in the cytoplasm. Methionyl-tRNA synthetase (EC 6.1.1.10), no gene assigned.
- h2o + met-L <-> 2obut + ch4s + nh3 in the cytoplasm. L-Methionine methanethiol-lyase (deaminating), no gene assigned.
- h2o + selmeth <-> 2obut + ch4se + nh3 in the cytoplasm. Selenomethionine methanethiol-lyase (deaminating), no gene assigned.
- dgmp + h2o -> dgsn + pi in the cytoplasm. 5'-nucleotidase (dGMP) (EC 3.1.3.5, 3.1.3.89), no gene assigned.
- gtp + h2o -> gsn + pppi in the cytoplasm. Nucleoside triphosphate tripolyhydrolase, no gene assigned.
- atp + h2o + seln -> amp + pi + selnp in the cytoplasm. Selenophosphate synthase (EC 2.7.9.3), no gene assigned.
- h2o + ncam -> nac + nh4 in the cytoplasm. nicotinamidase (EC 3.5.1.19), no gene assigned.
- damp + h2o -> dad-2 + pi in the cytoplasm. 5'-nucleotidase (dAMP) (EC 3.1.3.5, 3.1.3.89), no gene assigned.
- malt + malttr -> glc-D + maltttr in the cytoplasm. Amylomaltase (maltotriose) (EC 2.4.1.25), no gene assigned.
- atp + glc-D -> adp + g6p + h in the cytoplasm. hexokinase (D-glucose:ATP) (EC 2.7.1.1, 2.7.1.2), no gene assigned.
- g6p + nad -> 6pgl + h + nadh in the cytoplasm. glucose-6-phosphate dehydrogenase (EC 1.1.1.363, 1.1.1.388), no gene assigned.
- 6pgl + h2o -> 6pgc + h in the cytoplasm. 6-phosphogluconolactonase (EC 3.1.1.31), no gene assigned.
- 6pgc -> 2ddg6p + h2o in the cytoplasm. 6-phosphogluconate dehydratase (EC 4.2.1.12), no gene assigned.
- 6pgc + nadp -> co2 + nadph + ru5p-D in the cytoplasm. phosphogluconate dehydrogenase (EC 1.1.1.351, 1.1.1.44), no gene assigned.
- g6p + nadp -> 6pgl + h + nadph in the cytoplasm. glucose 6-phosphate dehydrogenase, no gene assigned.
- g1p <-> g6p in the cytoplasm. phosphoglucomutase (EC 5.4.2.2, 5.4.2.5, 5.4.2.8), no gene assigned.
- malt + maltttr -> glc-D + maltpt in the cytoplasm. Amylomaltase (maltotetraose) (EC 2.4.1.25), no gene assigned.
- malt + maltpt -> glc-D + malthx in the cytoplasm. Amylomaltase (maltopentaose) (EC 2.4.1.25), no gene assigned.
- malt + malthx -> glc-D + malthp in the cytoplasm. Amylomaltase (maltohexaose) (EC 2.4.1.25), no gene assigned.
- atp + glyc-R -> 3pg + adp + h in the cytoplasm. glycerate kinase (EC 2.7.1.31), no gene assigned.
- dcmp + h2o -> dcyt + pi in the cytoplasm. 5'-nucleotidase (dCMP) (EC 3.1.3.5, 3.1.3.89), no gene assigned.
- cmp + h2o -> cytd + pi in the cytoplasm. 5'-nucleotidase (CMP) (EC 3.1.3.5, 3.1.3.91), no gene assigned.
- cytd + h2o + h -> nh4 + uri in the cytoplasm. cytidine deaminase (EC 3.5.4.5), no gene assigned.
- lipidX + u23ga -> h + lipidAds + udp in the cytoplasm. Lipid A disaccaride synthase (EC 2.4.1.182), no gene assigned.
- h2o + o2 + pyam5p -> h2o2 + nh4 + pydx5p in the cytoplasm. pyridoxamine 5'-phosphate oxidase (EC 1.4.3.5), no gene assigned.
- h2o + lcts -> gal + glc-D in the cytoplasm. b-galactosidase (EC 3.2.1.108, 3.2.1.23), no gene assigned.
- atp + gal -> adp + gal1p + h in the cytoplasm. galactokinase, no gene assigned.
- 2aobut + coa -> accoa + gly in the cytoplasm. glycine C-acetyltransferase (irreversible), no gene assigned.
- gthrd + mthgxl -> lgt-S in the cytoplasm. lactoylglutathione lyase (EC 4.4.1.5), no gene assigned.
- amp + h2o -> adn + pi in the cytoplasm. 5'-nucleotidase (AMP) (EC 3.1.3.5), no gene assigned.
- atp + coa + ttdcea <-> amp + ppi + tdecoa in the cytoplasm. fatty-acid--CoA ligase (tetradecenoate) (EC 6.2.1.3), no gene assigned.
- atp + trnaval + val-L -> amp + ppi + valtrna in the cytoplasm. Valyl-tRNA synthetase (EC 6.1.1.9), no gene assigned.
- arg-L + atp + trnaarg -> amp + argtrna + ppi in the cytoplasm. Arginyl-tRNA synthetase (EC 6.1.1.19), no gene assigned.
- atp + coa + ttdca <-> amp + ppi + tdcoa in the cytoplasm. fatty-acid--CoA ligase (tetradecanoate), no gene assigned.
- atp + leu-L + trnaleu -> amp + leutrna + ppi in the cytoplasm. Leucyl-tRNA synthetase (EC 6.1.1.4), no gene assigned.
- 14glun -> glycogen + h2o in the cytoplasm. 1,4-alpha-glucan branching enzyme, no gene assigned.
- glycogen + pi -> g1p in the cytoplasm. glycogen phosphorylase, no gene assigned.
- 5fthf + atp -> adp + methf + pi in the cytoplasm. 5-formethyltetrahydrofolate cyclo-ligase (EC 6.3.3.2), no gene assigned.
- atp + ile-L + trnaile -> amp + iletrna + ppi in the cytoplasm. Isoleucyl-tRNA synthetase (EC 6.1.1.5), no gene assigned.
- atp + coa + hdcea <-> amp + hdcoa + ppi in the cytoplasm. fatty-acid--CoA ligase (hexadecenoate), no gene assigned.
- atp + coa + hdca <-> amp + pmtcoa + ppi in the cytoplasm. fatty-acid--CoA ligase (hexadecanoate) (EC 6.2.1.3), no gene assigned.
- atp + trnatyr + tyr-L -> amp + ppi + tyrtrna in the cytoplasm. tyrosyl-tRNA synthetase (EC 6.1.1.1), no gene assigned.
- atp + phe-L + trnaphe -> amp + phetrna + ppi in the cytoplasm. Phenylalanyl-tRNA synthetase (EC 6.1.1.20), no gene assigned.
- atp + coa + ocdcya <-> amp + ocdycacoa + ppi in the cytoplasm. fatty-acid--CoA ligase (octadecynoate), no gene assigned.
- atp + thr-L + trnathr -> amp + ppi + thrtrna in the cytoplasm. Threonyl-tRNA synthetase (EC 6.1.1.3), no gene assigned.
- atp + coa + ocdcea <-> amp + odecoa + ppi in the cytoplasm. fatty-acid--CoA ligase (octadecenoate), no gene assigned.
- atp + coa + ocdca <-> amp + ppi + stcoa in the cytoplasm. fatty-acid--CoA ligase (octadecanoate) (EC 6.2.1.3), no gene assigned.
- nad + nadph <-> nadh + nadp in the cytoplasm. NADPH:NAD+ oxidoreductase (B-specific), no gene assigned.
- atp + gtp <-> amp + gdptp in the cytoplasm. ATP:GTP 3'-pyrophosphotransferase, no gene assigned.
- carn + h2o <-> ala-B + his-L in the cytoplasm. Nalpha-(beta-alanyl)-L-histidine hydrolase, no gene assigned.
- atp + his-L + trnahis -> amp + histrna + ppi in the cytoplasm. Histidyl-tRNA synthetase (EC 6.1.1.21), no gene assigned.
- his-L <-> nh3 + urcan in the cytoplasm. L-Histidine ammonia-lyase, no gene assigned.
- 4izp <-> h2o + urcan in the cytoplasm. 4,5-Dihydro-4-oxo-5-imidazolepropanoate hydro-lyase, no gene assigned.
- h2o + hcarn <-> 4abut + his-L in the cytoplasm. alpha-Aminobutyryl histidine hydrolase, no gene assigned.
- glyc-R + nad <-> h + hpyr + nadh in the cytoplasm. D-Glycerate:NADP+ 2-oxidoreductase, no gene assigned.
- dhlam + nad <-> lpam + nadh in the cytoplasm. Dihydrolipoamide:NAD+ oxidoreductase, no gene assigned.
- 23camp + h2o <-> 3amp in the cytoplasm. 2',3'-Cyclic AMP 3'-nucleotidohydrolase, no gene assigned.
- 23cump + h2o <-> 3ump in the cytoplasm. 2',3'-Cyclic UMP 3'-nucleotidohydrolase, no gene assigned.
- 23ccmp + h2o <-> 3cmp in the cytoplasm. 2',3'-Cyclic CMP 3'-nucleotidohydrolase, no gene assigned.
- 4per + nad <-> h + nadh + ohpb in the cytoplasm. 4-phospho-D-erythronate:NAD+ 2-oxidoreductase, no gene assigned.
- 23cgmp + h2o <-> 3gmp in the cytoplasm. 2',3'-Cyclic GMP 3'-nucleotidohydrolase, no gene assigned.
- nad + phthr <-> 2a3o4pb + h + nadh in the cytoplasm. NAD-dependent threonine 4-phosphate dehydrogenase, no gene assigned.
- h2o + psl <-> 3sl + pi in the cytoplasm. (R)-2-phospho-3-sulfolactate phosphohydrolase, no gene assigned.
- 7a7d + 2 nadp <-> 7c7d + 2 h + 2 nadph in the cytoplasm. queuine:NADP+ oxidoreductase, no gene assigned.
- 3oacp + h + nadph <-> 3hoacp + nadp in the cytoplasm. 3oxoacyl-acp reductase (c18:0), no gene assigned.
- h + nh3 <-> nh4 in the cytoplasm. Link reaction between NH3 and NH4, no gene assigned.
- asp-L + h -> ala-B + co2 in the cytoplasm. aspartate 1-decarboxylase (EC 4.1.1.11, 4.1.1.15), no gene assigned.
- 4hpro-LT + nad -> 1p3h5c + 2 h + nadh in the cytoplasm. L-hydroxyproline oxidase (NAD) (EC 1.5.1.12, 1.5.1.2), no gene assigned.
- 1p3h5c + 2 h2o + nad -> e4hglu + h + nadh in the cytoplasm. L-1-pyrroline-3-hydroxy-5-carboxylate dehydrogenase (EC 1.2.1.88, 1.5.1, 1.5.1.12), no gene assigned.
- 4hglusa + h2o + nad <-> e4hglu + 2 h + nadh in the cytoplasm. L-4-hydroxyglutamate semialdehyde dehydrogenase, cytosol (EC 1.2.1, 1.2.1.88), no gene assigned.
- 1p3h5c + h2o + h <-> 4hglusa in the cytoplasm. L-1-Pyrroline-3-hydroxy-5-carboxylate spontaneous conversion to L-4-Hydroxyglutamate semialdehyde, no gene assigned.
- 1p3h5c + 2 h + nadh -> 4hpro-LT + nad in the cytoplasm. L-hydroxyproline reductase (NAD) (EC 1.5.1.12, 1.5.1.2), no gene assigned.
- asp-L + atp + nh4 -> amp + asn-L + h + ppi in the cytoplasm. asparagine synthetase (EC 6.3.1.1, 6.3.5.4), no gene assigned.
- asn-L + h2o -> asp-L + nh4 in the cytoplasm. L-asparaginase (EC 3.5.1.1, 3.5.1.38, 3.5.5.4), no gene assigned.
- asp-L -> fum + nh4 in the cytoplasm. L-aspartase (EC 4.3.1.1), no gene assigned.
- asp-L + atp -> 4pasp + adp in the cytoplasm. aspartate kinase (EC 2.7.2.4), no gene assigned.
- asp-L + nad -> 2 h + iasp + nadh in the cytoplasm. L-aspartate oxidase (EC 1.4.1.21), no gene assigned.
- asp-L + o2 <-> h2o2 + iasp in the cytoplasm. L-aspartate oxidase, no gene assigned.
- asp-L + atp + trnaasp -> amp + asptrna + ppi in the cytoplasm. Aspartyl-tRNA synthetase (EC 6.1.1.12, 6.1.1.23), no gene assigned.
- asn-L + atp + trnaasn -> amp + asntrna + ppi in the cytoplasm. Asparaginyl-tRNA synthetase (EC 6.1.1.22), no gene assigned.